Pathway figure: O-GlcNAcylation: An Emerging Protein Modification Regulating the Hippo Pathway
Paper: O-GlcNAcylation: An Emerging Protein Modification Regulating the Hippo Pathway. Eunah Kim, et al. Cancers (Basel). 2022 Jun;14(12):3013. PMC9221189, F1
Text mining of the figure suggests these Homo sapiens genes: LPA, MST1, SAV1, LATS2, LATS1

Caption: Schematic representation of the mammalian Hippo pathway. The Hippo kinase cascade, composed of Ser/Thr kinases MST1/2 and LATS1/2, adaptor proteins SAV1 and MOB1, and effectors YAP/TAZ, is regulated by various stimuli, including cell–cell junctions, cellular stresses, mechanical cues, and multiple extracellular signaling molecules. A “+” indicates a stimulus that increases the activity of the Hippo pathway, and a “−” indicates a stimulus that decreases activity. The Hippo pathway phosphorylates YAP/TAZ, leading to their cytoplasmic sequestration and proteasomal degradation. Dephosphorylated YAP/TAZ translocate into the nucleus and act as transcriptional cofactors, thereby controlling cellular responses such as proliferation, survival, and metastasis and affecting stemness, regeneration, organ size, and tissue homeostasis.
